Organism: Homo sapiens
Category: Metabolite Pathway / Drug Action

## Summary
Cilostazol, also sold as Pletal, is a drug used to prevent platelet aggregation, specifically treating symptoms of intermittent claudication caused by peripheral artery disease as well as preventing strokes. Cilostazol is ingested orally, and it enters the liver, where it is metabolized in the endoplasmic reticulum by cytochrome P450 3A4 into 4-hydroxycilostazol, and by cytochrome P450 2C19 and 3A5 into 4-cis-hydroxycilostazol. Each of these metabolites is further metabolized, 4-hydroxycilostazol into 3,4-dehydrocilostazol and 4-cis-hydroxycilostazol into 4'-trans-hydroxycilostazol respectively. These two metabolites are the active metabolites, and they both act to inhibit the action of cAMP-specific 3',5'-cyclic phosphodiesterase 4D in platelets. With this enzyme inhibited, it is unable to metabolize cAMP into AMP, which leads to a buildup of cAMP in the blood. cAMP in turn is known to prevent aggregation of platelets, by inhibiting their adhesion to collagen, as well as decreasing the amount of calcium within the cytosol, preventing granule release, which then prevents activation of other platelets.

## Steps
1. Cilostazol => 4-cis-Hydroxy cilostazol; catalyst: Cytochrome P450 2C19 (CYP2C19), Cytochrome P450 3A5 (CYP3A5); in Endoplasmic Reticulum Membrane
2. 4-cis-Hydroxy cilostazol <=> 4'-trans-Hydroxycilostazol; in Endoplasmic Reticulum Membrane
3. Cilostazol => 4-Hydroxycilostazol; catalyst: Cytochrome P450 3A4 (CYP3A4); in Endoplasmic Reticulum Membrane
4. 4-Hydroxycilostazol => 3,4-Dehydrocilostazol; in Endoplasmic Reticulum Membrane
5. cAMP + Water => Hydrogen Ion + Adenosine monophosphate; catalyst: cAMP-specific 3',5'-cyclic phosphodiesterase 4D (PDE4D); in Cell Membrane

## Regulation
3,4-Dehydrocilostazol inhibits (-) cAMP-specific 3',5'-cyclic phosphodiesterase 4D (PDE4D)
4'-trans-Hydroxycilostazol inhibits (-) cAMP-specific 3',5'-cyclic phosphodiesterase 4D (PDE4D)

## Proteins
Cytochrome P450 3A4 (CYP3A4, P08684); Cytochrome P450 3A5 (CYP3A5, P20815); cAMP-specific 3',5'-cyclic phosphodiesterase 4D (PDE4D, Q08499); Cytochrome P450 2C19 (CYP2C19, P33261)

## Metabolites
3,4-Dehydrocilostazol; 4'-trans-Hydroxycilostazol; 4-Hydroxycilostazol; 4-cis-Hydroxy cilostazol; Adenosine monophosphate; Cilostazol; Hydrogen Ion; Water; cAMP

## References
PMID 18520712, PMID 4074426, PMID 16275169, PMID 17646278, PMID 11181494, PMID 3460094, PMID 3267210, PMID 11950794, PMID 9732415, PMID 10022751, PMID 8569713, PMID 7811260, PMID 2732228, PMID 8797812, PMID 12193273, PMID 14500724

Pathway: Cilostazol Action Pathway (SMP0000263, PW000289)